# transcriptional regulatory protein RtcR
KEGG ortholog K14414
Symbol: rtcR

Functional classification
KEGG Orthology (KO) > Brite Hierarchies > Protein families: genetic information processing > Transcription factors
Transcription factors > Prokaryotic type > Other transcription factors > Others

Genes in model organisms
Escherichia coli K-12 MG1655: rtcR
Pseudomonas aeruginosa PAO1: rtcR

Cross-references
COG: COG4650

References
Genschik P et al. Characterization of the Escherichia coli RNA 3'-terminal phosphate cyclase and its sigma54-regulated operon. J Biol Chem 273:25516-26 (1998) PMID:9738023
